Reaction: 4-Phenylphenylglyoxal (MNXM164318) + H(+) (MNXM1) + NADPH (MNXM738702) = 4-Phenylbenzoyl methanol (MNXM166469) + NADP(+) (MNXM5)
Mass and charge balanced.
Compounds:
- 4-Phenylphenylglyoxal (MNXM164318; sabiorkM:25843), C14H10O2, charge 0, SMILES O=CC(=O)C1=CC=C(C2=CC=CC=C2)C=C1
- H(+) (MNXM1; mnx:PROTON), H, charge 1, SMILES [H+]
- NADPH (MNXM738702; chebi:57783), C21H26N7O17P3, charge -4, SMILES NC(=O)C1=CN([C@@H]2O[C@H](COP(=O)([O-])OP(=O)([O-])OC[C@H]3O[C@@H](N4C=NC5=C4N=CN=C5N)[C@H](OP(=O)([O-])[O-])[C@@H]3O)[C@@H](O)[C@H]2O)C=CC1
- 4-Phenylbenzoyl methanol (MNXM166469; sabiorkM:25865), C14H12O2, charge 0, SMILES O=C(CO)C1=CC=C(C2=CC=CC=C2)C=C1
- NADP(+) (MNXM5; chebi:58349), C21H25N7O17P3, charge -3, SMILES NC(=O)C1=CC=C[N+]([C@@H]2O[C@H](COP(=O)([O-])OP(=O)([O-])OC[C@H]3O[C@@H](N4C=NC5=C4N=CN=C5N)[C@H](OP(=O)([O-])[O-])[C@@H]3O)[C@@H](O)[C@H]2O)=C1

The same reaction in each source database:
- SABIO-RK: H+ + NADPH + 4-Phenylphenylglyoxal = NADP+ + 4-Phenylbenzoyl methanol

Names: aldose reductase
EC numbers: 1.1.1.21 (aldose reductase)
Source identifiers: SABIO-RK 10825
MetaNetX MNXR130077
